Text mining of the figure suggests these Homo sapiens genes: IGF1, IGF1R, AKT1, AKT3, CCND2, RHEB, MYC, DEPDC5, PI3, TBC1D7, NPRL2, NPRL3, DEPTOR
Text mining of the figure suggests these Mus musculus genes: Igf1r, ras, Akt1, Akt3, Ccnd2, Rheb, Myc, Depdc5, Tsc2, Tsc1, Mlst8, Rictor, Tbc1d7, Nprl2, Nprl3, Mtor, Deptor

Caption: The RTK-PI3K-AKT-mTOR signaling pathway. (A) The pathways is driven by growth factors interacting with their receptors (RTKs), as well as by intracellular metabolic factors including energy status and amino acids. Activators are colored green, and inhibitors red. Molecules known to be linked to brain overgrowth or FCD are indicated by bold type. (B) Subunit composition of key protein complexes linked to brain overgrowth or FCD. The genes encoding p110α (PIK3CA) and p85β (PIK3R2) are also indicated.
Paper: Malformations of Cerebral Cortex Development: Molecules and Mechanisms. Gordana Juric-Sekhar, et al. Annu Rev Pathol. ;14:293-318. PMC6938687, F2
Pathway figure: The RTK-PI3K-AKT-mTOR signaling pathway
